Probable phospholipid ABC transporter permease protein mlaE (mlaE, Z4557, UniProt P64608)

Organism: Escherichia coli K-12 MG1655
Location: Cell inner membrane; Multi-pass membrane protein
General function: Secondary metabolites biosynthesis, transport and catabolism
Specific function: Part of the ABC transporter complex mlaFEDB that actively prevents phospholipid accumulation at the cell surface. Probably maintains lipid asymmetry in the outer membrane by retrograde trafficking of phospholipids from the outer membrane to the inner membrane

References:
PMID 11258796, PMID 11206551